MCCD1 (Homo sapiens): relations recorded in Comparative Toxicogenomics Database

MCCD1 is affected by benzo[a]pyrene [PMID 27901495]; butanal [PMID 26079696]; folic acid [PMID 21867686].